Reaction: H+ + NADPH + O2 + 7-Methoxycoumarin <-> H2O + NADP+ + 3-Hydroxy-7-methoxycoumarin (SABIO-RK)

Homo sapiens: unspecific monooxygenase (EC 1.14.14.1), CYP2A6 (P11509). Source: Kinetic Analysis of Oxidation of Coumarins by Human Cytochrome P450 2A6 (PMID 15665333).
  7-Methoxycoumarin + O2 + H+ + NADPH => NADP+ + H2O + 3-Hydroxy-7-methoxycoumarin; tissue liver; recombinant; pH 7.4, 37 °C; concentration(7-Methoxycoumarin) 0 to 0.0002 M, Km(7-Methoxycoumarin) 1.2e-05 ± 3e-06 M, concentration(unknown compound) 2.5e-08 M, kcat 0.016 ± 0.001 s^-1
  7-Methoxycoumarin + H+ + NADPH + O2 => NADP+ + 3-Hydroxy-7-methoxycoumarin + H2O; tissue liver; recombinant; pH 7.4, 37 °C; Km(7-Methoxycoumarin) 1.1e-05 ± 2e-06 M, kcat 0.018 ± 0.002 s^-1, concentration(unknown compound) 2.5e-08 M, concentration(Cytochrome b5) 2.5e-08 M, concentration(7-Methoxycoumarin) 0 to 0.0002 M
  7-Methoxycoumarin + H+ + O2 + NADPH => 3-Hydroxy-7-methoxycoumarin + NADP+ + H2O; tissue liver; recombinant; pH 7.4, 37 °C; concentration(unknown compound) 2.5e-08 M, kcat 0.03167 ± 0.001667 s^-1, Km(7-Methoxycoumarin) 1.1e-05 ± 3e-06 M, concentration(7-Methoxycoumarin) 0 to 0.0002 M